benzo(a)pyrene 7,8-dihydrodiol
organism not stated, Comparative Toxicogenomics Database, MeSH C017228

Interactions in context:
- [AKR1C14 protein co-treated with NADP] results in increased oxidation of and affects the activity of benzo(a)pyrene 7,8-dihydrodiol (PMID 21910479)
